Caption: TRAIL signaling pathway. TRAIL binds to TRAIL-R1, R2, DcR1 and DcR2 receptors with a similarly high affinity. Death receptors TRAIL-R1 and TRAIL-R2 contain a conserved death domain (DD) motif and thus, binding of TRAIL transmits the apoptotic signal by causing a trimerization of the receptor and a formation of the death-inducing signaling complex (DISC). The recruitment of an adaptor molecule, FADD, is associated with the DISC formation and a subsequent binding and activation of caspases 8 and 10. This process allows the activation of other effector caspases, including the executor caspases, caspase-3 and caspase-7, triggering the final steps of apoptosis. TRAIL is known to trigger the extrinsic apoptotic pathway, while multiple other stimuli, such as chemotherapeutic agents or stimuli causing the DNA damage or ER stress, trigger the intrinsic (mitochondrial) apoptotic pathway. Depending on the cellular context, both intracellular inhibitors, such as c-FLIP and Nf-kB, and extracellular inhibitors, such as TRAILshort and DcR1/2 can restrain the caspase activation and contribute to the resistance to TRAIL-induced cell death.
Paper: The TRAIL in the Treatment of Human Cancer: An Update on Clinical Trials. Martin Snajdauf, et al. Front Mol Biosci. 2021;8:628332. PMC8006409, F1
Pathway figure: TRAIL signaling pathway
